Ciapin1 (MGI:MGI:1922083)
Organism: Mus musculus
Type: Gene Ontology causal activity model

Annotated activities:
- Ciapin1 acts causally upstream of or within hemopoiesis (results in development of liver) [mutant phenotype: PMID 14970183]
- Ciapin1 acts causally upstream of or within negative regulation of apoptotic process [mutant phenotype: PMID 14970183]